# IGSF6
Type: protein
Organism: Homo sapiens
Identifier: O95976
Protein name: Immunoglobulin superfamily member 6

Curated causal relations that act on it:
CD40LG (CD40 ligand) represses the expression of IGSF6 by transcriptional regulation (indirect).
  Evidence (PMID 9809579; Homo sapiens): CD40L activation of dendritic cells down-regulates DORA, a novel member of the immunoglobulin superfamily